RPL35P5 (Homo sapiens): relations recorded in Comparative Toxicogenomics Database
This database curates links between chemicals and genes. Its gene-to-gene pairs are inferred by rule, often only because both genes are linked to the same chemical, so the cited papers may not show a direct effect.

RPL35P5 has its expression controlled by NAT10 [PMID 35877022].
RPL35P5 is affected by methylparaben [PMID 31745603].